Reaction: NADH (MNXM10) + H(+) (MNXM1) + isopimara-7,15-dienal (MNXM734844) = levopimaradienol (MNXM734877) + NAD(+) (MNXM8)
Mass and charge balanced.

The same reaction in each source database:
- ModelSEED: NAD + levopimaradienol = NADH + H+ + Isopimaradienal

Names: alcohol dehydrogenase [NAD(P)+]; ALCOHOL-DEHYDROGENASE-NADP+-RXN.c.metaexp.CPD-8705_CPD-8728_NAD_NADH; alcohol dehydrogenase [NAD(P)]; alcohol:NAD(P)+ oxidoreductase; aldehyde reductase (NADPH/NADH); retinal reductase; alcohol dehydrogenase [NAD(P)(+)]
EC numbers: 1.1.1.71 (alcohol dehydrogenase [NAD(P)(+)])
Source identifiers: ModelSEED rxn36255
MetaNetX MNXR181581
